UCKL1 (uridine-cytidine kinase 1-like 1)
Signalling relations curated in SPIKE. Organism: Homo sapiens.

- Interacts with: RNF19B (IP) [PMID 16709802]